Drug: Atagabalin (USAN/INN)
KEGG drug D09581

## Properties
- Formula: C10H19NO2
- Exact mass: 185.1416
- Mol weight: 185.26

## Efficacy
- Hypnotic

## Comment
- Treatment of insomnia

## Cross-references
- CAS: 223445-75-8
- PubChem: 124490321
- LigandBox: D09581
